Caption: RLK-mediated pathway regulates distal root meristem homeostasis. CLE40 generated from the differentiated columella cells and diffused into the columella stem cells is recognized by ACR4 and CLV1 to restrict the expression of WOX5 in the quiescent center. PP2A-3 is phosphorylated by ACR4 and can also dephosphorylate ACR4 to facilitate the membrane localization of ACR4. Arrows indicate positive interactions; barred arrows indicate repressive interactions
Paper: Receptor-like protein kinase-mediated signaling in controlling root meristem homeostasis. Yafen Zhu, et al. aBIOTECH. 2020 Jul;1(3):157-168. PMC9590551, F2
Pathway figure: Receptor-like protein kinase-mediated signaling in controlling root meristem homeostasis
